Arachidonate metabolism in Bos taurus (Bovine)

Class: Lipid metabolism

Member: Glutathione S-transferase 3, mitochondrial, gene MGST3, UniProt Q3T100, EC 2.5.1.-, 1.11.1.-, 4.4.1.20
  leukotriene A4 + glutathione => leukotriene C4 [RHEA:17617]
  15-deoxy-Delta(12,14)-prostaglandin J2 + glutathione => 15-deoxy-Delta(12,14)-prostaglandin J2-S-(R)-glutathione [RHEA:75963]
  (5S)-hydroperoxy-(6E,8Z,11Z,14Z)-eicosatetraenoate + 2 glutathione => (5S)-hydroxy-(6E,8Z,11Z,14Z)-eicosatetraenoate + glutathione disulfide + H2O [RHEA:48620]
  Location: Mitochondrion outer membrane; Multi-pass membrane protein
  Function: Displays both glutathione S-transferase and glutathione peroxidase activities toward oxyeicosanoids. Catalyzes the Michael addition reaction of reduced glutathione (GSH) to electrophilic eicosanoids to form GSH adducts, as part of detoxification or metabolic shunt processes. Mediates GSH conjugation to leukotriene A4 to form the sulfidopeptide leukotriene C4. Metabolizes cyclopentenone prostanoids, specifically mediates GSH addition at C9 within the cyclopentenone ring of 15-deoxy-Delta12,14-prostaglandin J2 (15dPGJ2) to form 15dPGJ2-glutathione. L-cysteine cannot substitute for GSH. Catalyzes the reduction of eicosanoid peroxides to yield eicosanoid hydroxides.
  Evidence for the pathway: by similarity
Member: Cytosolic phospholipase A2, gene PLA2G4A, UniProt A4IFJ5, EC 3.1.1.4, 3.1.1.5
  a 1,2-diacyl-sn-glycero-3-phosphocholine + H2O => a 1-acyl-sn-glycero-3-phosphocholine + a fatty acid + H(+) [RHEA:15801]
  a 1-O-alkyl-2-acyl-sn-glycero-3-phosphocholine + H2O => a 1-O-alkyl-sn-glycero-3-phosphocholine + a fatty acid + H(+) [RHEA:36231]
  a 1-acyl-sn-glycero-3-phosphocholine + H2O => sn-glycerol 3-phosphocholine + a fatty acid + H(+) [RHEA:15177]
  1-hexadecanoyl-2-(5Z,8Z,11Z,14Z-eicosatetraenoyl)-sn-glycero-3-phosphocholine + H2O => 1-hexadecanoyl-sn-glycero-3-phosphocholine + (5Z,8Z,11Z,14Z)-eicosatetraenoate + H(+) [RHEA:40427]
  1,2-di-(5Z,8Z,11Z,14Z-eicosatetraenoyl)-sn-glycero-3-phosphocholine + H2O => 1-(5Z,8Z,11Z,14Z-eicosatetraenoyl)-sn-glycero-3-phosphocholine + (5Z,8Z,11Z,14Z)-eicosatetraenoate + H(+) [RHEA:41075]
  1-octadecanoyl-2-(5Z,8Z,11Z,14Z-eicosatetraenoyl)-sn-glycero-3-phosphocholine + H2O => 1-octadecanoyl-sn-glycero-3-phosphocholine + (5Z,8Z,11Z,14Z)-eicosatetraenoate + H(+) [RHEA:40519]
  1-hexadecanoyl-2-(9Z,12Z-octadecadienoyl)-sn-glycero-3-phosphocholine + H2O => (9Z,12Z)-octadecadienoate + 1-hexadecanoyl-sn-glycero-3-phosphocholine + H(+) [RHEA:40811]
  1-octadecanoyl-2-(9Z,12Z,15Z-octadecatrienoyl)-sn-glycero-3-phosphocholine + H2O => (9Z,12Z,15Z)-octadecatrienoate + 1-octadecanoyl-sn-glycero-3-phosphocholine + H(+) [RHEA:41307]
  1-(5Z,8Z,11Z,14Z-eicosatetraenoyl)-2-hexadecanoyl-sn-glycero-3-phosphocholine + H2O => 1-(5Z,8Z,11Z,14Z-eicosatetraenoyl)-sn-glycero-3-phosphocholine + hexadecanoate + H(+) [RHEA:41071]
  1-O-hexadecyl-2-(5Z,8Z,11Z,14Z)-eicosatetraenoyl-sn-glycero-3-phosphocholine + H2O => 1-O-hexadecyl-sn-glycero-3-phosphocholine + (5Z,8Z,11Z,14Z)-eicosatetraenoate + H(+) [RHEA:41067]
  1,2-di-(9Z-octadecenoyl)-sn-glycero-3-phospho-(1'-sn-glycerol) + H2O => 1-(9Z-octadecenoyl)-sn-glycero-3-phospho-(1'-sn-glycerol) + (9Z)-octadecenoate + H(+) [RHEA:41123]
  1-octadecanoyl-2-(5Z,8Z,11Z,14Z-eicosatetraenoyl)-sn-glycero-3-phosphate + H2O => 1-octadecanoyl-sn-glycero-3-phosphate + (5Z,8Z,11Z,14Z)-eicosatetraenoate + H(+) [RHEA:40451]
  1-hexadecanoyl-sn-glycero-3-phosphocholine + H2O => sn-glycerol 3-phosphocholine + hexadecanoate + H(+) [RHEA:40435]
  2-(prostaglandin E2)-sn-glycero-3-phosphoethanolamine + H2O => sn-glycero-3-phosphoethanolamine + prostaglandin E2 + H(+) [RHEA:53704]
  2-[(15S)-hydroxy-(5Z,8Z,11Z,13E)-eicosatetraenoyl]-sn-glycero-3-phosphocholine + H2O => (15S)-hydroxy-(5Z,8Z,11Z,13E)-eicosatetraenoate + sn-glycerol 3-phosphocholine + H(+) [RHEA:53700]
  2-[(15R)-hydroxy-(5Z,8Z,11Z,13E)-eicosatetraenoyl]-sn-glycero-3-phosphocholine + H2O => (15R)-hydroxy-(5Z,8Z,11Z,13E)-eicosatetraenoate + sn-glycerol 3-phosphocholine + H(+) [RHEA:53696]
  2-(prostaglandin E2)-sn-glycero-3-phosphocholine + H2O => prostaglandin E2 + sn-glycerol 3-phosphocholine + H(+) [RHEA:53692]
  2-[(11R)-hydroxy-(5Z,8Z,12E,14Z)-eicosatetraenoyl]-sn-glycero-3-phosphocholine + H2O => (11R)-hydroxy-(5Z,8Z,12E,14Z)-eicosatetraenoate + sn-glycerol 3-phosphocholine + H(+) [RHEA:53688]
  1-(5Z,8Z,11Z,14Z-eicosatetraenoyl)-2-O-hexadecyl-sn-glycero-3-phosphocholine + H2O => 2-O-hexadecyl-sn-glycero-3-phosphocholine + (5Z,8Z,11Z,14Z)-eicosatetraenoate + H(+) [RHEA:41271]
  1-octadecanoyl-2-(5Z,8Z,11Z,14Z-eicosatetraenoyl)-sn-glycero-3-phosphocholine + glycerol => 1-(5Z,8Z,11Z,14Z-eicosatetraenoyl)-glycerol + 1-octadecanoyl-sn-glycero-3-phosphocholine [RHEA:41099]
  1-octadecanoyl-2-(9Z,12Z,15Z-octadecatrienoyl)-sn-glycero-3-phosphocholine + glycerol => 1-(9Z,12Z,15Z-octadecatrienoyl)-glycerol + 1-octadecanoyl-sn-glycero-3-phosphocholine [RHEA:41087]
  Regulation: Activated by cytosolic calcium, which is necessary for binding to membrane lipids. Activated by phosphorylation in response to mitogenic stimuli.
  Location: Cytoplasm. Golgi apparatus membrane. Nucleus envelope
  Evidence for the pathway: by similarity
